Regulon: SgaR regulon
Species: Vibrio vulnificus CMCP6
Database: RegPrecise 3
Biological process: Ascorbate utilization
Effector: Ascorbate-6-phosphate
Regulator family: LacI
Regulator locus tag: VV20859
Regulog: SgaR - Vibrionales
Regulator type: Transcription factor
Regulation mode: repressor
Size: 4 genes in 2 operons
Method: comparative genomics reconstruction; positions are relative to the first gene's start codon

Regulated operons:
- sgaA-sgaB-sgaT. Sites: AAATGGTAGCGCTATCACAC at -131 (score 5.5); TAATGATAGCGCTATCAGGT at -110 (score 6.2); ATCAGGTAGCGCTATCATTT at -97 (score 6.3). Genes: sgaA (VV20860): Ascorbate-specific PTS system, EIIA component (EC 2.7.1.-); sgaB (VV20861): Ascorbate-specific PTS system, EIIB component (EC 2.7.1.69); sgaT (VV2_0862): Ascorbate-specific PTS system, EIIC component.
- sgaR. Sites: AAATGATAGCGCTACCTGAT at -168 (score 6.3); ACCTGATAGCGCTATCATTA at -155 (score 6.2); GTGTGATAGCGCTACCATTT at -134 (score 5.5). Genes: sgaR (VV20859): Ascorbate utilization transcriptional regulator SgaR, LacI family.
